Gene targets related to FFA metabolism that were selected for modulation by the CRISPRi system
Genome-scale target identification in Escherichia coli for high-titer production of free fatty acids. Lixia Fang, et al. Nat Commun. 2021;12:4976. PMC8371096, F1

a Schematic of the metabolic or regulatory pathways related to FFA biosynthesis in E. coli BL21(DE3), which were classified into five modules, namely, upstream carbon flux diversion, downstream carbon flux diversion, amino acid metabolism, beta-oxidation, and transcription factor, represented in blue, orange, purple, green, and golden backgrounds, respectively. The 108 candidate genes in the above five modules are marked with blue, orange, purple, green, and golden dots, respectively (see Supplementary Data ). 2854 represents the gene numbered ECD_02854 in BL21(DE3). The fatty acid biosynthetic pathway is shown as a red line, from glycerol to acyl-ACP and conversion to FFAs by TesA′ (encoded by the tesA′gene marked with a red dot). The key metabolites glycerone-P, glyceraldehyde-3P, glycerate-3P, pyruvate, acetyl-CoA, and malonyl-ACP are represented as numbers 1 to 6, respectively. b Plasmid constructs for the expression of tesA′, dCas9 and the sgRNAs geneH/M/L−. CmR, chloramphenicol-resistance gene; AmpR, ampicillin-resistance gene; P15A and ColE1, replication origin.
